A drug

## Properties
* Formula: C10H21NO4
* Exact mass: 219.1471
* Mol weight: 219.28

## Efficacy
* Glucosylceramide synthase inhibitor

## Targets
* UGCG

## Pathways of the targets
* Sphingolipid metabolism (hsa00600)

Name of this drug: Lucerastat (JAN/USAN/INN)
KEGG drug D11439

## Classification
* Target-based classification of drugs > Enzymes > Transferases (EC2) > Hexosyltransferases > UGCG

## Comment
* Treatment of Fabry disease

## Cross-references
* CAS: 141206-42-0
* PubChem: 384585416
